Pathway: betaine degradation
Organism: Homo sapiens (Human)

Class: Amine and polyamine degradation

Sub-pathway: sarcosine from betaine
Step 1 of 2: Betaine--homocysteine S-methyltransferase 1, gene BHMT, UniProt Q93088, EC 2.1.1.5
  L-homocysteine + glycine betaine => N,N-dimethylglycine + L-methionine [RHEA:22336] PMID:10529246, PMID:8798461, PMID:9681996
  Cofactors: Zn(2+)
  Location: Cytoplasm, cytosol. Nucleus
  Function: Involved in the regulation of homocysteine metabolism. Converts betaine and homocysteine to dimethylglycine and methionine, respectively. This reaction is also required for the irreversible oxidation of choline.
Step 2 of 2: Dimethylglycine dehydrogenase, mitochondrial, gene DMGDH, UniProt Q9UI17, EC 1.5.8.4
  (6S)-5,6,7,8-tetrahydrofolyl-(gamma-L-Glu)(n) + N,N-dimethylglycine + oxidized [electron-transfer flavoprotein] + H(+) = (6R)-5,10-methylenetetrahydrofolyl-(gamma-L-Glu)(n) + sarcosine + reduced [electron-transfer flavoprotein] [RHEA:52856] PMID:27486859
  Cofactors: FAD
  Location: Mitochondrion
  Function: Catalyzes the demethylation of N,N-dimethylglycine to sarcosine. Also has activity with sarcosine in vitro.
